O2- (cpd00532) in ModelSEED biochemistry

formula O2, charge -1, mass 33.0; SMILES [O][O-]; InChIKey OUUQCZGPVNCOIJ-UHFFFAOYSA-M

Synonyms: (O2)(.-); Dioxid(1-); Hyperoxid; O2(-); O2(.-); O2.-; Superoxide; Superoxide anion

KEGG C00704; MetaCyc SUPER-OXIDE; ChEBI 18421; BiGG o2s

Formed in:
- H2O + O2 + Pyridoxal <=> 3 H+ + O2- + 4-Pyridoxate (rxn01250, EC 1.2.3.1, 1.2.3.8)
- H2O + O2 + 3-Oxo-2-methylpropanoate => 3 H+ + O2- + Methylmalonate (rxn02730, EC 1.2.3.1)
- O2- [inside] <=> O2- [outside] (rxn09030)
- 2 O2 + Ubiquinol-8 <=> 2 H+ + 2 O2- + Ubiquinone-8 (rxn09219)
- 2 O2 + Menaquinol 8 <=> 2 H+ + 2 O2- + Menaquinone 8 (rxn09220)
- 2 O2 + phthiocol (reduced) <=> 3 H+ + 2 O2- + phthiocol (oxidized) (rxn10843)
- O2 [inside] + 1.98 H+ [inside] + 4 Cytochrome c2+ [inside] <=> 1.99 H2O [inside] + 2 H+ [outside] + 4 Cytochrome c3+ [inside] + 0.005 O2- [inside] (rxn10947, EC 1.9.3.1)
- 4 O2 + 2 3-Hydroxyanthranilate => 2 H2O2 + 2 H+ + 2 O2- + Cinnavalininate (rxn11962, EC 1.11.1.21, 1.11.1.6)
- NADH + 2 O2 => NAD + H+ + 2 O2- (rxn13770)
- H2O + 2 O2 + RH <=> H+ + 2 O2- + Alcohols (rxn23046, EC 1.17.3.2)
- 2 O2 + Menadiol <=> 2 H+ + 2 O2- + Menadione (rxn26051)
- H2O + 2 O2 + RH <=> H+ + 2 O2- + Alcohols (rxn43084)
- O2 + NO + PROT-CYS <=> H+ + O2- + Protein-nitrosothiol-L-alanine (rxn43260)
- O2 + Chromium (VI) + 2 NADH-P-OR-NOP <=> 2 H+ + O2- + Chromium (III) + 2 NAD-P-OR-NOP (rxn45611)
- 2 O2 + a ubiquinol <=> 2 H+ + 2 O2- + a ubiquinone (rxn49872)
- 2 O2 + a menaquinol <=> 2 H+ + 2 O2- + a menaquinone (rxn49873)
- 2 NADPH + O2 + Chromium (VI) => 2 NADP + 2 H+ + O2- + Chromium (III) (rxn51902)
- 2 NADH + O2 + Chromium (VI) => 2 NAD + 2 H+ + O2- + Chromium (III) (rxn51903)
- NADPH + 2 O2 => NADP + H+ + 2 O2- (rxn55416)
- 2 O2 [outside] + Ubiquinols [inside] <=> 2 H+ [inside] + 2 O2- [outside] + Ubiquinones [inside] (rxn58480)
- O2 [inside] + e- [outside] <=> O2- [inside] (rxn59182)
- O2 [outside] + e- [inside] <=> O2- [outside] (rxn59209)
Consumed in:
- 2 H+ + 2 O2- => O2 + H2O2 (rxn00206, EC 1.15.1.1)
- O2- + beta-Carotene => Zeaxanthin (rxn02707, EC 1.14.13.-)
- O2- + Selenocysteine <=> Selenocysteine selenate (rxn03376)
- O2- + Tabersonine => Horhammericine (rxn04099)
- O2- + (+)-Medicarpin => Ferreirin (rxn04421)
- O2- + p-hydroxyphenylpyruvate => CO2 + (S)-4-Hydroxymandelate (rxn04481)
- O2- + alpha-Carotene => Lutein (rxn04773)
- 2 H+ + O2- + Reduced rubredoxin <=> H2O2 + Oxidized rubredoxin (rxn06958, EC 1.15.1.2)
- NO + O2- => Nitrate (rxn10795)
- 2 H+ + O2- + Reduced-Rubredoxins <=> H2O2 + Oxidized-Rubredoxins (rxn17145, EC 1.15.1.2)
- 2 O2- + 2 Fe+3 => 2 O2 + 2 Fe+2 (rxn22984)
- H2O + Histamine + O2- => NH3 + H2O2 + H+ + Imidazole acetaldehyde (rxn28876, EC 1.4.3.22)
- H+ + O2- + 3-(1H-indol-3-yl)propanoate cation radical => kynurate (rxn40694)
- NO + O2- => Peroxynitrite (rxn53095)